Organism: Mus musculus

Ligands in cell-cell communication lists:
Cdh12 (Cadherin-12): listed by NicheNet v1; predicted
Cdh6 (Cadherin-6): listed by NicheNet v1; predicted

Receptor: Cdh18